L-leucine biosynthesis in Erythrobacter litoralis (strain HTCC2594)

Class: Amino-acid biosynthesis

Sub-pathway: L-leucine from 3-methyl-2-oxobutanoate
Step 2 of 4: 3-isopropylmalate dehydratase small subunit, gene leuD (ELI_03300), UniProt Q2NC39, EC 4.2.1.33
  (2R,3S)-3-isopropylmalate = (2S)-2-isopropylmalate [RHEA:32287]
  Function: Catalyzes the isomerization between 2-isopropylmalate and 3-isopropylmalate, via the formation of 2-isopropylmaleate.
  Evidence for the pathway: by sequence model
